Estradiol
Cricetulus griseus, Comparative Toxicogenomics Database, MeSH D004958

Effects on cell and tissue processes:
- Estradiol results in increased negative regulation of metaphase/anaphase transition of cell cycle, in Ovary, Epithelial Cells, Cell Line (PMID 37247809)
